Organism: Homo sapiens
Source: DisGeNet, disease

Members (99):
ABAT, ABCC2, ACAT1, ACHE, ADORA2A, ADRA1B, AGT, ALAD, ALPL, APEX1, APOE, ATP7A, BCHE, BDNF, CAT, CCK, CDKL5, CHAT, CHRM1, CHRNA3, CHRNA4, CHRNA5, CHRNA7, CHRNB4, CLU, CNNM2, CNR1, CRH, CYP11A1, DRD1, DRD2, DRD3, FAAH, FGF2, FOS, FOXG1, GABRA5, GAD2, GAMT, GHRL, GNB3, GRIK1, HCN1, HTR1A, HTR1B, IDH2, IFNB1, IL1B, IL6, IMPA1
INS, KCNA2, KCNJ11, KCNQ2, LEP, LETM1, MECP2, MIB1, MPDZ, MT3, NGF, NGFR, NOS1, NOS2, NPY, NRP2, OPRK1, OPRM1, OXT, PAM, PDYN, PIGM, PLPPR1, PNKP, POLG, POMC, PRKCD, PTGS2, PVALB, RBFOX1, REST, SIGMAR1, SLC12A5, SLC17A7, SLC1A1, SLC2A1, SLC30A1, SLC6A1, SLC6A2, SLC8A1, SLC8A3, SOD2, SST, SSTR2, SYN2, TCF4, TRH, TSC1, TSC2

Category: Visual seizure